Quinone Biosynthesis in Saccharomyces cerevisiae S288C
Subsystem of iMM904, a genome-scale metabolic model of Saccharomyces cerevisiae S288C. It holds 17 reactions and 9 genes.

reaction | equation | compartment | EC | gene rule | PMID
34HPLFM: 3  4 hydroxyphenyl  lactate formation | 3-(4-Hydroxyphenyl)pyruvate + H+ + NADH => 3 4 Hydroxyphenyl lactate + NAD+ | mitochondria | 1.1.1.237, 1.1.1.222 | - | -
T4HCINNMFM: 4 hydroxycinnamate formation | 3 4 Hydroxyphenyl lactate => Trans 4 Hydroxycinnamate + H2O | mitochondria | 4.2.1.- | - | -
COUCOAFm: P coumaroyl CoA formation | Trans 4 Hydroxycinnamate + ATP + CoA => AMP + P coumaroyl CoA + Diphosphate | mitochondria | 6.2.1.12 | - | -
4HBZCOAFm: 4 hydroxybenzoyl CoA formation | CoA + P coumaroyl CoA + H2O + NAD+ => 4 hydroxybenoyl CoA + Acetyl-CoA + H+ + NADH | mitochondria | - | - | -
4HBZFm: 4 hydroxybenzoate formation | 4 hydroxybenoyl CoA + H2O => 4-Hydroxybenzoate + CoA + H+ | mitochondria | 3.1.2.23 | - | -
HBZOPT6m: Hydroxybenzoate octaprenyltransferase  mitochondrial | 4-Hydroxybenzoate + All trans Hexaprenyl diphosphate => 3 Hexaprenyl 4 hydroxybenzoate + Diphosphate | mitochondria | 2.5.1.39 | COQ2 | -
3DH5HPBMTm: S adenosyl L methionine3 hexaprenyl 4 5 dihydroxylate O methyltransferase  mitochondrial | 3 Hexaprenyl 4 5 dihydroxybenzoate + S-Adenosyl-L-methionine => 3 Hexaprenyl 4 hydroxy 5 methoxybenzoate + S-Adenosyl-L-homocysteine + H+ | mitochondria | 2.1.1.114 | COQ3 and COQ4 and COQ5 and COQ6 and CAT5 and COQ8 and COQ9 | -
3HPH5MBDCm: 3 Hexaprenyl 4 hydroxy 5 methoxybenzoate decarboxylase  mitochondrial | 3 Hexaprenyl 4 hydroxy 5 methoxybenzoate => 2 Hexaprenyl 6 methoxyphenol + CO2 | mitochondria | 4.1.1 | - | -
2HP6MPMOm: 2 Hexaprenyl 6 methoxyphenol monooxygenase  mitochondrial | 2 Hexaprenyl 6 methoxyphenol + O2 => 2 Hexaprenyl 6 methoxy 1 4 benzoquinone + H2O | mitochondria | - | COQ3 and COQ4 and COQ5 and COQ6 and CAT5 and COQ8 and COQ9 | -
2HPMBQMTm: 2 hexaprenyl 6 methoxy 1 4 benzoquinone methyltransferase  mitochondrial | 2 Hexaprenyl 6 methoxy 1 4 benzoquinone + S-Adenosyl-L-methionine => 2 hexaprenyl 3 methyl 6 methoxy 1 4 benzoquinone + S-Adenosyl-L-homocysteine + H+ | mitochondria | - | COQ3 and COQ4 and COQ5 and COQ6 and CAT5 and COQ8 and COQ9 | -
2HPMMBQMOm: 2 hexaprenyl 3 methyl 6 methoxy 1 4 benzoquinone monooxygenase  mitochondrial | 2 hexaprenyl 3 methyl 6 methoxy 1 4 benzoquinone + 0.5 O2 => 2 hexaprenyl 3 methyl 5 hydroxy 6 methoxy 1 4 benzoquinone | mitochondria | - | COQ3 and COQ4 and COQ5 and COQ6 and CAT5 and COQ8 and COQ9 | -
2HMHMBQMTm: 2 hexaprenyl 3 methyl 5 hydroxy 6 methoxy 1 4 benzoquinone methyltransferase  mitochondrial | 2 hexaprenyl 3 methyl 5 hydroxy 6 methoxy 1 4 benzoquinone + S-Adenosyl-L-methionine => S-Adenosyl-L-homocysteine + H+ + Ubiquinone 6 | mitochondria | - | COQ3 and COQ4 and COQ5 and COQ6 and CAT5 and COQ8 and COQ9 | -
3OPHB5Hm: 3 Hexaprenyl 4 5 dihydroxybenzoate hydroxylase  mitochondrial | 3 Hexaprenyl 4 hydroxybenzoate + 0.5 O2 => 3 Hexaprenyl 4 5 dihydroxybenzoate | cytosol | - | - | -
CHRPL: Chorismate pyruvate lyase | Chorismate => 4-Hydroxybenzoate + Pyruvate | cytosol | 4.1.3.40 | - | -
GGTT: Geranylgeranyltranstransferase | Geranylgeranyl diphosphate + Isopentenyl diphosphate => All trans Pentaprenyl diphosphate + Diphosphate | cytosol | 2.5.1.81 | - | -
PPTTm: Trans pentaprenyltranstransferase  mitochondrial | Isopentenyl diphosphate + All trans Pentaprenyl diphosphate => All trans Hexaprenyl diphosphate + Diphosphate | mitochondria | 2.5.1.- | COQ1 | -
QUILSYN: Quinolinate Synthase  Eukaryotic | 2 Amino 3 carboxymuconate semialdehyde => H2O + H+ + Quinolinate | cytosol | - | - | -